DDT
Caenorhabditis elegans, Comparative Toxicogenomics Database, MeSH D003634

DDT results in increased expression of mRNA:
- cyp-35A2 (PMID 23081760)

DDT results in decreased expression of mRNA:
- gpx-5 (PMID 23081760)
